A biochemical reaction

[Equation]
3'-UMP + H2O <=> Uridine + Orthophosphate

[Compounds]
* H2O (C00001, H2O)
* Orthophosphate (C00009, H3PO4)
* Uridine (C00299, C9H12N2O6)
* 3'-UMP (C01368, C9H13N2O9P)

[Substrate-product pairs]
* Uridine / 3'-UMP (RC00078)

[Pathways]
* Pyrimidine metabolism (map00240)
* Metabolic pathways (map01100)

The reaction described above: uridine 3'-monophosphate phosphohydrolase
KEGG reaction R01877

[Enzymes]
* 3'-nucleotidase (EC 3.1.3.6)

[Orthologs]
* 2',3'-cyclic-nucleotide 2'-phosphodiesterase / 3'-nucleotidase (cpdB, K01119): E. coli cpdB
* 5'/3'-nucleotidase (surE, K03787): Arabidopsis AT1G72880, AT4G14930; E. coli umpG
* 2',3'-cyclic-nucleotide 2'-phosphodiesterase / 3'-nucleotidase / 5'-nucleotidase (yfkN, K08693)

[Cross-references]
* RHEA: 27893
